2-oxoisovalerate decarboxylation to isobutanoyl-CoA

Organism: Homo sapiens
Source: HumanCyc (gene list; steps from MetaCyc)

Identifier: PWY-5046
Synonyms: branched-chain α-keto acid dehydrogenase system; branched-chain α-keto acid dehydrogenase complex; branched-chain 2-oxo acid dehydrogenase complex; branched-chain 2-oxo acid dehydrogenase system
Pathway class: Respiration
Expected taxonomic range: Eukaryota; Bacteria; Archaea
Key reactions: 3-methyl-2-oxobutanoate dehydrogenase
References: PMID 9655933, 12795594, 12411477, 8504804, 11752427

Summary (from the reference record of this pathway):
General Background

2-oxo acid dehydrogenase complexes convert 2-oxo acids to the corresponding acyl-CoA derivatives and produce NADH and CO2 in an irreversible reaction. Five members of this family are known at present, including the pyruvate dehydrogenase complex (PDHC), the 2-oxoglutarate dehydrogenase complex (OGDHC), the branched-chain α-keto acid dehydrogenase complex (BCDHC - this pathway), the glycine cleavage complex (GDHC), and the acetoin dehydrogenase complex (ADHC). They all function at strategic points in (usually aerobic) catabolic pathways and are subject to stringent control [PMID 9655933].

With the exception of GDHC, the 2-oxo acid dehydrogenase complexes share a common structure. They consist of three main components, namely a 2-oxo acid dehydrogenase (E1), a dihydrolipoamide acyltransferase (E2), and dihydrolipoamide dehydrogenase (E3). In Gram-positive bacteria and mitochondria, the E1 component is a heterodimer composed of two subunits, while in Gram-negative bacteria it is made of a single type of subunit.

In all cases described so far, many copies of each subunit assemble to form the full complex. For example, the Escherichia coli K-12 pyruvate dehydrogenase comprises 24, 24, and 12 units of the E1, E2, and E3 components, respectively. The core of the complex is made of either 24 (Gram-negative bacteria) or 60 (mitochondria) E2 units, which contain the lipoyl active site in the form of lipoyllysine, as well as binding sites for the other two subunits. E1, which contains a thiamine diphosphate cofactor, catalyzes the binding of the 2-oxo acid to the lipoyl group of E2, which then transfers an acyl group (the nature of the acyl group depends on the particular enzyme) to coenzyme A, forming an acyl-CoA. During this transfer, the lipoyl group is reduced to dihydrolipoyl. E3 then transfers the protons to NAD, forming NADH and restoring the dihydrolipoyllysine group back to lipoyllysine..

Cryoelectron microscopy of PDHC from Geobacillus stearothermophilus [PMID 12411477] and ox kidney [PMID 11752427] has revealed that the E2 inner core is surrounded by an outer shell of E1 and E3 components, with the lipoyl domains confined to the annular space between them where they must make successive journeys between the three types of active sites (E1-E3), which are physically far apart [PMID 12795594].

About This Pathway

In the pathway illustrated here 3-methyl-2-oxobutanoate, a transamination product of L-valine, is used as an example for the 2-oxo acid substrate of the branched-chain dehydrogenase complex (BCDHC). This reaction is summarized by the EC entry 1.2.1.25

3-methyl-2-oxobutanoate + coenzyme A + NAD+ → isobutanoyl-CoA + CO2 + NADH.

BCDHC can also recognize 4-methyl-2-oxopentanoate and (S)-3-methyl-2-oxopentanoate (which are the transamination products of L-leucine and L-isoleucine, respectively), and plays a key role in the degradation of L-valine, L-leucine, and L-isoleucine.

Reactions in order:
1. 3-methyl-2-oxobutanoate + a [BCAA dehydrogenase E2 protein] N6-lipoyl-L-lysine + H+ => an [apo BCAA dehydrogenase E2 protein] N6-S-[2-methylpropanoyl]dihydrolipoyl-L-lysine + CO2 (EC 1.2.4.4; 1.2.4.4-RXN)
   enzyme: 3-methyl-2-oxobutanoate dehydrogenase, encoded by BCKDHA + BCKDHB; cofactors: thiamine diphosphate
   follows step 3
2. an [apo BCAA dehydrogenase E2 protein] N6-S-[2-methylpropanoyl]dihydrolipoyl-L-lysine + coenzyme A => isobutanoyl-CoA + an [apo BCAA dehydrogenase E2 protein] N6-dihydrolipoyl-L-lysine (EC 2.3.1.168; 2.3.1.168-RXN)
   enzyme: dihydrolipoyllysine-residue (2-methylpropanoyl)transferase, encoded by DBT
3. an [apo BCAA dehydrogenase E2 protein] N6-dihydrolipoyl-L-lysine + NAD+ <=> a [BCAA dehydrogenase E2 protein] N6-lipoyl-L-lysine + NADH + H+ (EC 1.8.1.4; RXN-7719)
   enzyme: dihydrolipoyl dehydrogenase, encoded by DLD; cofactors: FAD; located in mitochondrial lumen

Genes (4): BCKDHA, BCKDHB, DBT, DLD
